# Nafamostat mesylate (USAN)
KEGG drug D01670
Also called: Nafamostat mesilate (JP18); Ronastat (TN)

[Properties]
- Formula: C19H17N5O2. (CH4SO3)2
- Exact mass: 539.1145
- Mol weight: 539.59

[Efficacy]
- Anticoagulant, Antifibrinolytic, Serine protease inhibitor

[Targets]
- serine proteases

[Class]
- Blood modifier agent
- DG01950  Antithrombotic agent
- DG02016  Hemostatics
- DG02012  Antifibrinolytic
- DG01990  Serine protease inhibitor

[Classification]
- Therapeutic category of drugs in Japan > 3  Agents affecting metabolism > 39  Other agents affecting metabolism > 399  Miscellaneous > 3999  Others
- Drug groups > Blood modifier agent > DG01950  Antithrombotic agent > DG01896  Nafamostat
- Drug groups > Blood modifier agent > DG02016  Hemostatics > DG02012  Antifibrinolytic > DG01990  Serine protease inhibitor > DG01896  Nafamostat
- Drugs listed in the Japanese Pharmacopoeia > Chemicals

[Comment]
- Therapeutic category: 3999
- Chemical structure group: DG01896
- Product (DG01896): D01670<JP>

[Cross-references]
- CAS: 82956-11-4
- PubChem: 7848733
- LigandBox: D01670
- NIKKAJI: J252.816I
